(E)-1-(L-Cysteinylglycine-S-yl)-N-hydroxy-omega-(methylsulfanyl)butan-1-imine <=> 4-Methylthiobutylthiohydroximate
KEGG reaction R13767

Equation
(E)-1-(L-Cysteinylglycine-S-yl)-N-hydroxy-omega-(methylsulfanyl)butan-1-imine <=> 4-Methylthiobutylthiohydroximate
